Caption: Challenges in the molecular therapeutics of human tumor. The clinical success of targeted drugs has been limited by key challenges, including primary/acquired drug resistance and unexpected side effects on normal tissues due to nonspecificity. The most frequent mechanisms of primary resistance are genetic/epigenetic heterogeneity and the existence of cancer stem cell. Acquired resistance can be caused by the secondary mutation in the target gene, activation of alternative pathway or feedback loop, and induction of EMT. Treatment of tumor cells with antiangiogenic agents can lead to a more hypoxic tumor microenvironment and enhance tumor cell invasion and metastasis by inducing the EMT- and cancer-stem-cell-like phenotype.
Paper: Emerging Therapeutic Biomarkers in Endometrial Cancer. Peixin Dong, et al. Biomed Res Int. 2013;2013:130362. PMC3693108, F2
Pathway figure: Challenges in the molecular therapeutics of human tumor
